Organism: Coxiella burnetii (strain Dugway 5J108-111)

Member: Phosphoenolpyruvate carboxykinase (ATP), gene pckA (CBUD_2191), UniProt A9KDE5, EC 4.1.1.49
  oxaloacetate + ATP = phosphoenolpyruvate + ADP + CO2 [RHEA:18617]
  Cofactors: Mn(2+)
  Location: Cytoplasm
  Evidence for the pathway: by sequence model
Member: Glucose-6-phosphate isomerase, gene pgi (CBUD_0913), UniProt A9KFK2, EC 5.3.1.9
  alpha-D-glucose 6-phosphate = beta-D-fructose 6-phosphate [RHEA:11816]
  Location: Cytoplasm
  Function: Catalyzes the reversible isomerization of glucose-6-phosphate to fructose-6-phosphate.
  Evidence for the pathway: by sequence model
Member: Triosephosphate isomerase, gene tpiA (CBUD_0542), UniProt A9KBK2, EC 5.3.1.1
  D-glyceraldehyde 3-phosphate = dihydroxyacetone phosphate [RHEA:18585]
  Location: Cytoplasm
  Evidence for the pathway: by sequence model

Pathway: gluconeogenesis (carbohydrate biosynthesis) in Coxiella burnetii (strain Dugway 5J108-111).
